N-Methyl-3,4-methylenedioxyamphetamine
Homo sapiens, Comparative Toxicogenomics Database, MeSH D018817

N-Methyl-3,4-methylenedioxyamphetamine results in decreased activity of protein:
- CYP1A2, CYP3A4 (PMID 24211539)
- SLC6A2, SLC6A4 (PMID 30776375)
- ABCB1 (PMID 14690877)
- CYP2D6 (PMID 16049126)
- MAOA (PMID 26721607)

N-Methyl-3,4-methylenedioxyamphetamine results in increased expression of protein:
- BAK1, BAX, BBC3, BCL2L11 (PMID 23820845)
- LAMP2, SQSTM1 (PMID 32186374)
- F3 (PMID 20118172)

N-Methyl-3,4-methylenedioxyamphetamine results in increased expression of mRNA:
- BAD, BAX, BBC3, BCL2L11, BID (PMID 23820845)
- SLC16A1 (PMID 19023563)

N-Methyl-3,4-methylenedioxyamphetamine results in decreased expression of mRNA:
- BCL2, BCL2L1 (PMID 23820845)

N-Methyl-3,4-methylenedioxyamphetamine results in increased activity of protein:
- CHRNA7 (PMID 20132834)
- F3 (PMID 20118172)

N-Methyl-3,4-methylenedioxyamphetamine results in increased expression of protein modified form:
- BID (PMID 23820845)

N-Methyl-3,4-methylenedioxyamphetamine affects the expression of protein:
- SLC6A4 (PMID 20483717)

N-Methyl-3,4-methylenedioxyamphetamine binds to protein:
- SLC6A4 (PMID 16272152)

N-Methyl-3,4-methylenedioxyamphetamine results in decreased expression of protein:
- SLC6A4 (PMID 18661256)

Interactions in context:
- [N-Methyl-3,4-methylenedioxyamphetamine co-treated with Methamphetamine co-treated with 4-methylthioamphetamine co-treated with Dextroamphetamine] results in increased expression of BAK1 protein (PMID 23820845)
- [N-Methyl-3,4-methylenedioxyamphetamine co-treated with Methamphetamine co-treated with 4-methylthioamphetamine co-treated with Dextroamphetamine] results in increased expression of BAX mRNA (PMID 23820845)
- [N-Methyl-3,4-methylenedioxyamphetamine co-treated with Methamphetamine co-treated with 4-methylthioamphetamine co-treated with Dextroamphetamine] results in increased expression of BAX protein (PMID 23820845)
- [N-Methyl-3,4-methylenedioxyamphetamine co-treated with Methamphetamine co-treated with 4-methylthioamphetamine co-treated with Dextroamphetamine] results in increased expression of BBC3 mRNA (PMID 23820845)
- [N-Methyl-3,4-methylenedioxyamphetamine co-treated with Methamphetamine co-treated with 4-methylthioamphetamine co-treated with Dextroamphetamine] results in increased expression of BBC3 protein (PMID 23820845)
- [N-Methyl-3,4-methylenedioxyamphetamine co-treated with Methamphetamine co-treated with 4-methylthioamphetamine co-treated with Dextroamphetamine] results in decreased expression of BCL2 mRNA (PMID 23820845)
- [N-Methyl-3,4-methylenedioxyamphetamine co-treated with Methamphetamine co-treated with 4-methylthioamphetamine co-treated with Dextroamphetamine] results in decreased expression of BCL2L1 mRNA (PMID 23820845)
- [N-Methyl-3,4-methylenedioxyamphetamine co-treated with Methamphetamine co-treated with 4-methylthioamphetamine co-treated with Dextroamphetamine] results in increased expression of BCL2L11 mRNA (PMID 23820845)
- [N-Methyl-3,4-methylenedioxyamphetamine co-treated with Methamphetamine co-treated with 4-methylthioamphetamine co-treated with Dextroamphetamine] results in increased expression of BCL2L11 protein (PMID 23820845)
- [N-Methyl-3,4-methylenedioxyamphetamine co-treated with Methamphetamine co-treated with 4-methylthioamphetamine co-treated with Dextroamphetamine] results in increased expression of BID mRNA (PMID 23820845)
- [N-Methyl-3,4-methylenedioxyamphetamine co-treated with Methamphetamine co-treated with 4-methylthioamphetamine co-treated with Dextroamphetamine] results in increased expression of BID protein modified form (PMID 23820845)
- [N-Methyl-3,4-methylenedioxyamphetamine co-treated with N-Methyl-3,4-methylenedioxyamphetamine metabolite] results in increased activity of CASP3 protein (PMID 24101030)
- CAT protein inhibits the reaction [N-Methyl-3,4-methylenedioxyamphetamine results in decreased abundance of 3,4-Dihydroxyphenylacetic Acid] (PMID 11435997)
- CAT protein inhibits the reaction [N-Methyl-3,4-methylenedioxyamphetamine results in decreased abundance of Dopamine] (PMID 11435997)
- CAT protein inhibits the reaction [N-Methyl-3,4-methylenedioxyamphetamine results in decreased abundance of Serotonin] (PMID 11435997)
- N-Methyl-3,4-methylenedioxyamphetamine inhibits the reaction [Acetylcholine results in increased activity of [CHRNA4 protein co-treated with CHRNB2 protein]] (PMID 20132834)
- 1-(5-chloro-2,4-dimethoxyphenyl)-3-(5-methylisoxazol-3-yl)urea promotes the reaction [N-Methyl-3,4-methylenedioxyamphetamine results in increased activity of CHRNA7 protein] (PMID 20132834)
- N-Methyl-3,4-methylenedioxyamphetamine inhibits the reaction [Acetylcholine results in increased activity of CHRNA7 protein] (PMID 20132834)
- N-Methyl-3,4-methylenedioxyamphetamine results in decreased expression of and results in decreased activity of CTSB protein (PMID 32186374)
- N-Methyl-3,4-methylenedioxyamphetamine results in decreased expression of and results in decreased activity of CTSD protein (PMID 32186374)
- CYP2D6 protein results in increased metabolism of N-Methyl-3,4-methylenedioxyamphetamine (PMID 12464242)
- N-Methyl-3,4-methylenedioxyamphetamine inhibits the reaction [CYP2D6 protein results in increased metabolism of bufuralol] (PMID 16049126)
- N-Methyl-3,4-methylenedioxyamphetamine inhibits the reaction [1-(3-chlorophenyl)piperazine promotes the reaction [NR1I2 protein results in increased expression of CYP3A4 mRNA]] (PMID 21402137)
- N-Methyl-3,4-methylenedioxyamphetamine inhibits the reaction [Amphetamine promotes the reaction [NR1I2 protein results in increased expression of CYP3A4 mRNA]] (PMID 21402137)
- N-Methyl-3,4-methylenedioxyamphetamine inhibits the reaction [Clozapine promotes the reaction [NR1I2 protein results in increased expression of CYP3A4 mRNA]] (PMID 21402137)
- N-Methyl-3,4-methylenedioxyamphetamine inhibits the reaction [Diazepam promotes the reaction [NR1I2 protein results in increased expression of CYP3A4 mRNA]] (PMID 21402137)
- N-Methyl-3,4-methylenedioxyamphetamine inhibits the reaction [Phenytoin promotes the reaction [NR1I2 protein results in increased expression of CYP3A4 mRNA]] (PMID 21402137)
- N-Methyl-3,4-methylenedioxyamphetamine inhibits the reaction [Rifampin promotes the reaction [NR1I2 protein results in increased expression of CYP3A4 mRNA]] (PMID 21402137)
- N-Methyl-3,4-methylenedioxyamphetamine inhibits the reaction [Risperidone promotes the reaction [NR1I2 protein results in increased expression of CYP3A4 mRNA]] (PMID 21402137)
- N-Methyl-3,4-methylenedioxyamphetamine inhibits the reaction [Spiperone binds to DRD3 protein] (PMID 29458138)
- N-Methyl-3,4-methylenedioxyamphetamine inhibits the reaction [Spiperone binds to DRD4 protein] (PMID 29458138)
- N-Methyl-3,4-methylenedioxyamphetamine promotes the reaction [TNF protein results in increased activity of F3 protein] (PMID 20118172)
- N-Methyl-3,4-methylenedioxyamphetamine promotes the reaction [TNF protein results in increased expression of F3 protein] (PMID 20118172)
- N-Methyl-3,4-methylenedioxyamphetamine results in decreased activity of [GABRA1 protein binds to GABRB2 protein binds to GABRG2 protein] (PMID 23266428)
- [NAT2 protein results in increased susceptibility to N-Methyl-3,4-methylenedioxyamphetamine] which results in increased expression of H2AX protein (PMID 36138126)
- N-Methyl-3,4-methylenedioxyamphetamine inhibits the reaction [Ketanserin binds to HTR2A protein] (PMID 29458138)
- N-Methyl-3,4-methylenedioxyamphetamine inhibits the reaction [Lysergic Acid Diethylamide binds to HTR2B protein] (PMID 29458138)
- N-Methyl-3,4-methylenedioxyamphetamine inhibits the reaction [mesulergine binds to HTR2C protein] (PMID 29458138)
- N-Methyl-3,4-methylenedioxyamphetamine inhibits the reaction [MAOA protein results in decreased amination of Dopamine] (PMID 26721607)
- N-Methyl-3,4-methylenedioxyamphetamine inhibits the reaction [MAOA protein results in decreased amination of Serotonin] (PMID 26721607)
- N-Methyl-3,4-methylenedioxyamphetamine inhibits the reaction [MAOB protein results in decreased amination of Dopamine] (PMID 26721607)
- N-Methyl-3,4-methylenedioxyamphetamine inhibits the reaction [MAOB protein results in decreased amination of Serotonin] (PMID 26721607)
- NAT2 protein results in increased acetylation of N-Methyl-3,4-methylenedioxyamphetamine (PMID 36138126)
- NAT2 protein results in increased susceptibility to N-Methyl-3,4-methylenedioxyamphetamine (PMID 36138126)
- OXTR protein polymorphism affects the susceptibility to N-Methyl-3,4-methylenedioxyamphetamine (PMID 29912955)
- N-Methyl-3,4-methylenedioxyamphetamine affects the reaction [SLC16A1 protein results in increased uptake of Butyrates] (PMID 19023563)
- N-Methyl-3,4-methylenedioxyamphetamine inhibits the reaction [SLC18A2 protein results in increased uptake of Dopamine] (PMID 29908239)
- N-Methyl-3,4-methylenedioxyamphetamine inhibits the reaction [SLC6A2 protein results in increased import of Biogenic Monoamines analog] (PMID 28506818)
- N-Methyl-3,4-methylenedioxyamphetamine inhibits the reaction [SLC6A2 protein results in increased import of Fluorescent Dyes] (PMID 28506818)
- N-Methyl-3,4-methylenedioxyamphetamine inhibits the reaction [SLC6A2 protein results in increased uptake of 1-Methyl-4-phenylpyridinium] (PMID 29908239)
- N-Methyl-3,4-methylenedioxyamphetamine inhibits the reaction [SLC6A2 protein results in increased uptake of Norepinephrine] (PMID 30776375)
- SLC6A2 gene SNP affects the susceptibility to N-Methyl-3,4-methylenedioxyamphetamine (PMID 29198060)
- N-Methyl-3,4-methylenedioxyamphetamine inhibits the reaction [SLC6A3 protein results in increased import of Biogenic Monoamines analog] (PMID 28506818)
- N-Methyl-3,4-methylenedioxyamphetamine inhibits the reaction [SLC6A3 protein results in increased import of Fluorescent Dyes] (PMID 28506818)
- N-Methyl-3,4-methylenedioxyamphetamine inhibits the reaction [SLC6A3 protein results in increased uptake of Dopamine] (PMID 29908239, 30776375, 31009648)
- N-Methyl-3,4-methylenedioxyamphetamine affects the reaction [N,N-dimethyl-2-(2-amino-4-cyanophenylthio)benzylamine binds to SLC6A4 protein] (PMID 20483717)
- N-Methyl-3,4-methylenedioxyamphetamine inhibits the reaction [SLC6A4 protein results in increased import of Biogenic Monoamines analog] (PMID 28506818)
- N-Methyl-3,4-methylenedioxyamphetamine inhibits the reaction [SLC6A4 protein results in increased import of Fluorescent Dyes] (PMID 28506818)
- N-Methyl-3,4-methylenedioxyamphetamine inhibits the reaction [SLC6A4 protein results in increased uptake of Serotonin] (PMID 29908239, 30776375)
- SOD1 protein affects the susceptibility to N-Methyl-3,4-methylenedioxyamphetamine (PMID 11435997)
- bafilomycin A1 promotes the reaction [N-Methyl-3,4-methylenedioxyamphetamine results in increased expression of SQSTM1 protein] (PMID 32186374)
- Chloroquine promotes the reaction [N-Methyl-3,4-methylenedioxyamphetamine results in increased expression of SQSTM1 protein] (PMID 32186374)

Effects on cell and tissue processes:
- [N-Methyl-3,4-methylenedioxyamphetamine co-treated with Methamphetamine co-treated with 4-methylthioamphetamine co-treated with Dextroamphetamine] results in increased activation of cysteine-type endopeptidase activity involved in apoptotic process, in Hep G2 Cells (PMID 23820845)
- N-Methyl-3,4-methylenedioxyamphetamine results in increased activation of cysteine-type endopeptidase activity involved in apoptotic process, in Hep G2 Cells (PMID 23820845)
- N-Methyl-3,4-methylenedioxyamphetamine affects ATP metabolic process, in Hep G2 Cells (PMID 23820845)
- [N-Methyl-3,4-methylenedioxyamphetamine co-treated with Methamphetamine co-treated with 4-methylthioamphetamine co-treated with Dextroamphetamine] affects ATP metabolic process, in Hep G2 Cells (PMID 23820845)
- [N-Methyl-3,4-methylenedioxyamphetamine co-treated with N-Methyl-3,4-methylenedioxyamphetamine metabolite] affects calcium ion homeostasis, in Neurons, Cell Line, Tumor (PMID 24101030)
- [N-Methyl-3,4-methylenedioxyamphetamine co-treated with N-Methyl-3,4-methylenedioxyamphetamine metabolite] results in increased cell death, in Neurons, Cell Line, Tumor (PMID 24101030)
- N-Methyl-3,4-methylenedioxyamphetamine metabolite results in increased cell death, in Neurons, Cell Line, Tumor (PMID 24101030)
- Acetylcysteine inhibits the reaction [N-Methyl-3,4-methylenedioxyamphetamine metabolite results in decreased cell population proliferation], in Neurons, Cell Line, Tumor (PMID 24177245)
- [N-Methyl-3,4-methylenedioxyamphetamine co-treated with N-Methyl-3,4-methylenedioxyamphetamine metabolite] results in decreased cell population proliferation, in Neurons, Cell Line, Tumor (PMID 24101030)
- N-Methyl-3,4-methylenedioxyamphetamine metabolite results in decreased cell population proliferation, in Neurons, Cell Line, Tumor (PMID 24177245)
- bafilomycin A1 promotes the reaction [N-Methyl-3,4-methylenedioxyamphetamine results in decreased cellular metabolic process], in Neurons, Cell Line, Tumor (PMID 32186374)
- CA 074 methyl ester promotes the reaction [N-Methyl-3,4-methylenedioxyamphetamine results in decreased cellular metabolic process], in Neurons, Cell Line, Tumor (PMID 32186374)
- Chloroquine promotes the reaction [N-Methyl-3,4-methylenedioxyamphetamine results in decreased cellular metabolic process], in Neurons, Cell Line, Tumor (PMID 32186374)
- N-Methyl-3,4-methylenedioxyamphetamine results in decreased cellular metabolic process, in Neurons, Cell Line, Tumor (PMID 32186374)
- pepstatin promotes the reaction [N-Methyl-3,4-methylenedioxyamphetamine results in decreased cellular metabolic process], in Neurons, Cell Line, Tumor (PMID 32186374)
- Wortmannin promotes the reaction [N-Methyl-3,4-methylenedioxyamphetamine results in decreased cellular metabolic process], in Neurons, Cell Line, Tumor (PMID 32186374)
- [N-Methyl-3,4-methylenedioxyamphetamine co-treated with Methamphetamine co-treated with 4-methylthioamphetamine co-treated with Dextroamphetamine] results in increased cellular response to amphetamine, in Hep G2 Cells (PMID 23820845)
- N-Methyl-3,4-methylenedioxyamphetamine results in increased cellular response to amphetamine, in Hep G2 Cells (PMID 23820845)
- [NAT2 protein results in increased susceptibility to N-Methyl-3,4-methylenedioxyamphetamine] which results in increased detection of oxidative stress, in Ovary, Cell Line (PMID 36138126)
- [NAT2 protein results in increased susceptibility to N-Methyl-3,4-methylenedioxyamphetamine] which results in increased DNA catabolic process, endonucleolytic, in Ovary, Cell Line (PMID 36138126)
- [[NAT2 protein results in increased susceptibility to N-Methyl-3,4-methylenedioxyamphetamine] which results in increased DNA catabolic process, endonucleolytic] which results in increased expression of H2AX protein, in Ovary, Cell Line (PMID 36138126)
- N'-(3,4-dihydroxybenzylidene)-3-hydroxy-2-naphthahydrazide inhibits the reaction [[N-Methyl-3,4-methylenedioxyamphetamine results in increased endocytosis] which results in increased uptake of fluorescein isothiocyanate dextran], in Neurons, Cell Line, Tumor (PMID 32186374)
- [N-Methyl-3,4-methylenedioxyamphetamine results in increased endocytosis] which results in increased uptake of fluorescein isothiocyanate dextran, in Neurons, Cell Line, Tumor (PMID 32186374)
- Buthionine Sulfoximine inhibits the reaction [[N-Methyl-3,4-methylenedioxyamphetamine co-treated with N-Methyl-3,4-methylenedioxyamphetamine metabolite] results in increased glutathione biosynthetic process], in Neurons, Cell Line, Tumor (PMID 24101030)
- [N-Methyl-3,4-methylenedioxyamphetamine co-treated with N-Methyl-3,4-methylenedioxyamphetamine metabolite] results in increased glutathione biosynthetic process, in Neurons, Cell Line, Tumor (PMID 24101030)
- N-Methyl-3,4-methylenedioxyamphetamine affects long-term memory, in Frontal Lobe, Neurons (PMID 24595967)
- N-Methyl-3,4-methylenedioxyamphetamine affects long-term memory, in Hippocampus, Neurons (PMID 24595967)
- N-Methyl-3,4-methylenedioxyamphetamine results in decreased neuron projection extension, in Neurons, Cell Line, Tumor (PMID 32186374)
- N-Methyl-3,4-methylenedioxyamphetamine affects positive regulation of apoptotic process, in Hep G2 Cells (PMID 23820845)
- [N-Methyl-3,4-methylenedioxyamphetamine co-treated with Methamphetamine co-treated with 4-methylthioamphetamine co-treated with Dextroamphetamine] affects positive regulation of apoptotic process, in Hep G2 Cells (PMID 23820845)
- N-Methyl-3,4-methylenedioxyamphetamine results in increased positive regulation of behavioral fear response, in Nervous System (PMID 24190587)
- N-Methyl-3,4-methylenedioxyamphetamine affects positive regulation of cell death, in Kidney Tubules, Proximal, Cell Line (PMID 24211539)
- N-Methyl-3,4-methylenedioxyamphetamine affects positive regulation of cell death, in Caco-2 Cells (PMID 24211539)
- N-Methyl-3,4-methylenedioxyamphetamine affects positive regulation of cell death, in Hep G2 Cells (PMID 24211539)
- N-Methyl-3,4-methylenedioxyamphetamine results in increased positive regulation of cortisol secretion, in Pituitary-Adrenal System (PMID 24190587)
- N-Methyl-3,4-methylenedioxyamphetamine affects positive regulation of heart rate, in Cardiovascular System (PMID 29198060)
- N-Methyl-3,4-methylenedioxyamphetamine affects positive regulation of necrotic cell death, in Hep G2 Cells (PMID 23820845)
- [N-Methyl-3,4-methylenedioxyamphetamine co-treated with Methamphetamine co-treated with 4-methylthioamphetamine co-treated with Dextroamphetamine] affects positive regulation of necrotic cell death, in Hep G2 Cells (PMID 23820845)
- N-Methyl-3,4-methylenedioxyamphetamine affects positive regulation of systemic arterial blood pressure, in Cardiovascular System (PMID 29198060)
- [N-Methyl-3,4-methylenedioxyamphetamine co-treated with N-Methyl-3,4-methylenedioxyamphetamine metabolite] results in increased reactive oxygen species metabolic process, in Neurons, Cell Line, Tumor (PMID 24101030)
- N-Methyl-3,4-methylenedioxyamphetamine results in increased vacuole organization, in Neurons, Cell Line, Tumor, Cytoplasm (PMID 32186374)
- Fluoxetine affects the reaction [N-Methyl-3,4-methylenedioxyamphetamine results in increased vasoconstriction], in Mammary Glands, Human, Arteries (PMID 27079619)
- Ketanserin affects the reaction [N-Methyl-3,4-methylenedioxyamphetamine results in increased vasoconstriction], in Mammary Glands, Human, Arteries (PMID 27079619)
- N-Methyl-3,4-methylenedioxyamphetamine affects the reaction [Serotonin results in increased vasoconstriction], in Mammary Glands, Human, Arteries (PMID 27079619)
- N-Methyl-3,4-methylenedioxyamphetamine affects the reaction [Sumatriptan results in increased vasoconstriction], in Thoracic Arteries (PMID 30448555)
- N-Methyl-3,4-methylenedioxyamphetamine inhibits the reaction [5-carboxamidotryptamine results in increased vasoconstriction], in Thoracic Arteries (PMID 30448555)
- N-Methyl-3,4-methylenedioxyamphetamine results in increased vasoconstriction, in Mammary Glands, Human, Arteries (PMID 27079619)
